Coenzyme A biosynthesis in Limosilactobacillus fermentum (strain NBRC 3956 / LMG 18251) (Lactobacillus fermentum)

Class: Cofactor biosynthesis

Sub-pathway: CoA from (R)-pantothenate
Step 1 of 5: Pantothenate kinase, gene coaA (LAF_1646), UniProt B2GEA0, EC 2.7.1.33
  (R)-pantothenate + ATP = (R)-4'-phosphopantothenate + ADP + H(+) [RHEA:16373]
  Location: Cytoplasm
  Evidence for the pathway: by sequence model
Step 4 of 5: Phosphopantetheine adenylyltransferase, gene coaD (LAF_0606), UniProt B2GBB0, EC 2.7.7.3
  (R)-4'-phosphopantetheine + ATP + H(+) = 3'-dephospho-CoA + diphosphate [RHEA:19801]
  Cofactors: Mg(2+)
  Location: Cytoplasm
  Evidence for the pathway: by sequence model
